Reaction: O2 + 2-Oxoglutarate + (+)-Dihydromyricetin <-> H2O + CO2 + Succinate + Myricetin (SABIO-RK)
Pathways: Biosynthesis of secondary metabolites; Flavonoid biosynthesis
KEGG Reaction: R06539